Ortholog: NUAK family, SNF1-like kinase
KEGG ortholog K08800
Symbol: NUAK
EC: 2.7.11.1

Diseases
Anencephaly (H02120)

Functional classification
KEGG Orthology (KO) > Brite Hierarchies > Protein families: metabolism > Protein kinases
Enzymes > 2. Transferases > 2.7  Transferring phosphorus-containing groups > 2.7.11  Protein-serine/threonine kinases > 2.7.11.1  non-specific serine/threonine protein kinase
Protein kinases > Serine/threonine kinases: CAMK group > CAMKL family

Genes in model organisms
Homo sapiens (human): NUAK2, NUAK1
Mus musculus (house mouse): Nuak2, Nuak1
Rattus norvegicus (rat): Nuak2, Nuak1
Danio rerio (zebrafish): nuak2, nuak1b, nuak1a
